Glycolysis in Xenopus laevis (African clawed frog)

Class: Carbohydrate degradation

Sub-pathway: D-glyceraldehyde 3-phosphate from glycerone phosphate
Step 1 of 1: Triosephosphate isomerase, gene tpi1, UniProt Q7ZWN5, EC 5.3.1.1, 4.2.3.3
  dihydroxyacetone phosphate = methylglyoxal + phosphate [RHEA:17937]
  D-glyceraldehyde 3-phosphate <=> dihydroxyacetone phosphate [RHEA:18585]
  Location: Cytoplasm
  Evidence for the pathway: by sequence model

Sub-pathway: pyruvate from D-glyceraldehyde 3-phosphate
Step 1 of 5: Glyceraldehyde-3-phosphate dehydrogenase, gene gapdh, UniProt P51469, EC 1.2.1.12, 2.6.99.-
  D-glyceraldehyde 3-phosphate + phosphate + NAD(+) <=> (2R)-3-phospho-glyceroyl phosphate + NADH + H(+) [RHEA:10300]
  S-nitroso-L-cysteinyl-[GAPDH] + L-cysteinyl-[protein] => L-cysteinyl-[GAPDH] + S-nitroso-L-cysteinyl-[protein] [RHEA:66684]
  Location: Cytoplasm, cytosol. Cytoplasm, cytoskeleton. Nucleus
Step 4 of 5: Alpha-enolase, gene eno1, UniProt P08734, EC 4.2.1.11
  (2R)-2-phosphoglycerate <=> phosphoenolpyruvate + H2O [RHEA:10164]
  Cofactors: Mg(2+)
  Location: Cytoplasm
Step 4 of 5: Enolase 4, gene eno4, UniProt A9UMP7, EC 4.2.1.11
  (2R)-2-phosphoglycerate <=> phosphoenolpyruvate + H2O [RHEA:10164]
  Evidence for the pathway: by similarity
Step 5 of 5: Pyruvate kinase PKM, gene pkm, UniProt Q92122, EC 2.7.1.40
  pyruvate + ATP = phosphoenolpyruvate + ADP + H(+) [RHEA:18157]
  Cofactors: Mg(2+), K(+)
  Function: Glycolytic enzyme that catalyzes the transfer of a phosphoryl group from phosphoenolpyruvate (PEP) to ADP, generating ATP.
